Pathway figure: Activation of AdipoR1 with rCTRP9 Preserves BBB Integrity through the APPL1/AMPK/Nrf2 Signaling Pathway in ICH Mice
Paper: Activation of AdipoR1 with rCTRP9 Preserves BBB Integrity through the APPL1/AMPK/Nrf2 Signaling Pathway in ICH Mice. Wei Zhao, et al. Oxid Med Cell Longev. 2021;2021:2801263. PMC8674037, F6
Text mining of the figure suggests these Homo sapiens genes: ADIPOR1, KEAP1, CUL3, MAF, RBX1

Caption: The schematic diagram of signal pathway was displayed. rCTRP9 binding to the COOH terminal of AdipoR1 and the intracellular NH2 terminal of AdipoR1 will bind to PTB domain of APPL1, activated APPL1 can activate AMPK phosphorylation, p-AMPK make Nrf2 release from the complex and accumulate in the cytoplasm, and then activated Nrf2 translocate into the nucleus and bind to ARE in a battery of antioxidative genes against oxidative stress.
